GAK: pathway-derived functional interactions
Reactome functional interaction network. Organism: Homo sapiens.

GAK is functionally linked, without direction, to [same complex, shared input] AAK1, ACTR2, ACTR3, ADRB2, AGFG1, AMPH, AP2A1, AP2A2, AP2B1, AP2M1, AP2S1, APOB, AREG, ARPC1A, ARPC2, ARPC3, ARPC4, ARPC5, ARRB1, ARRB2, AVP, AVPR2, BIN1, BTC, CBL, CD3D, CD3G, CD4, CFTR, CHRM2, CLTA, CLTB, CLTC, CLTCL1, CTTN, DAB2, DNM2, DVL2, EGF, EGFR, EPGN, EPN1, EPN2, EPS15, EPS15L1, EREG, FNBP1, FNBP1L, FZD4, GAPVD1, GRB2, HBEGF, HGS, HIP1, HIP1R, HSPA8, IGF2R, IL7R, ITSN1, KIAA0319, LDLR, LDLRAP1, LRP2, M6PR, NECAP1, OCRL, PACSIN2, PICALM, RAB5A, REPS1, REPS2, RPS27A, SCARB2, SGIP1, SH3GL2, SH3KBP1, SLC18A3, SLC2A8, SNX9, STAM, STAM2, STON2, SYNJ1, SYNJ2, SYT1, SYT2, SYT9, TF, TFRC, TGFA, TGOLN2, TRIP10, UBA52, UBB, UBC, VAMP2, VAMP3, VAMP4, VAMP7, VAMP8, WASL, WNT5A.